A lipid-related gene of Homo sapiens (LIPID MAPS Proteome Database).

EC Number: 1.14.14.1
Summary: This gene encodes a member of the cytochrome P450 superfamily of enzymes. The cytochrome P450 proteins are monooxygenases which catalyze many reactions involved in drug metabolism and synthesis of cholesterol, steroids and other lipids. This protein localizes to the endoplasmic reticulum and is thought to be the predominant enzyme responsible for epoxidation of endogenous arachidonic acid in cardiac tissue. [provided by RefSeq, Jul 2008]
Catalytic Activity: RH + reduced flavoprotein + O(2) = ROH + oxidized flavoprotein + H(2)O.
Cofactor: Name=heme; Xref=ChEBI
Function: This enzyme metabolizes arachidonic acid predominantly via a NADPH-dependent olefin epoxidation to all four regioisomeric cis-epoxyeicosatrienoic acids. One of the predominant enzymes responsible for the epoxidation of endogenous cardiac arachidonic acid pools.
Similarity: Belongs to the cytochrome P450 family.
Subcellular Location: Endoplasmic reticulum membrane; Peripheral membrane protein. Microsome membrane; Peripheral membrane protein.
Tissue Specificity: Highly expressed in heart, present at lower levels in liver, ileum, jejunum, colon, and kidney.
KEGG pathways: Inflammatory mediator regulation of TRP channels; Ovarian steroidogenesis; Serotonergic synapse
GO function: arachidonic acid 11,12-epoxygenase activity (IDA); arachidonic acid 14,15-epoxygenase activity (IDA); arachidonic acid epoxygenase activity (IDA); aromatase activity (IEA); heme binding (IEA); iron ion binding (IEA); linoleic acid epoxygenase activity (IDA)
GO process: arachidonic acid metabolic process (TAS); epoxygenase P450 pathway (IDA); icosanoid metabolic process (TAS); linoleic acid metabolic process (IDA); regulation of heart contraction (TAS); small molecule metabolic process (TAS); xenobiotic metabolic process (TAS)
GO component: endoplasmic reticulum membrane (TAS)
Domains: Cytochrome P450; Cytochrome P450, E-class, group I; Cytochrome P450, E-class, group I, CYP2J-like; Cytochrome P450, conserved site

This is CYP2J2, cytochrome P450, family 2, subfamily J, polypeptide 2 (Homo sapiens).